Automatic matches of the figure's words to Homo sapiens gene names (unchecked): NAMPT, NRK, CD38

Caption: In mammals, NAD+ can be generated from four precursors including tryptophan (Trp), nicotinic acid (NA), nicotinamide (NIC), and nicotinamide riboside (NR). The de novo pathway starts from Trp and is converged into the Preiss-Handler pathway through nicotinic acid mononucleotide (NaMN). In the Preiss-Handler pathway, nicotinic acid phosphoribosyltransferase (NAPRT1) produces NaMN from NA, and NAD+ is generated from NaMN via nicotinamide/nicotinic acid mononucleotide adenylyltransferase (NMNAT) and NAD+ synthetase. In the salvage pathway, NIC is converted to nicotinamide mononucleotide (NMN) by the rate-limiting enzyme, nicotinamide phosphoribosyltranferase (NAMPT). Our recent data suggest that NMN is also found in our daily food (Yoshino and Imai, unpublished data). NAD+ is synthesized from NMN by NMNAT. NR is converted to NMN by nioctinamide riboside kinase (NRK) and utilized for NAD+ biosynthesis. NAD+ is consumed by various enzymes such as sirtuins, poly(ADP-ribose) polymerases (PARPs), and cyclic ADP ribose hydrose (CD38).
Paper: Accurate measurement of nicotinamide adenine dinucleotide (NAD+) with high-performance liquid chromatography. Jun Yoshino, et al. Methods Mol Biol. ;1077:203-215. PMC3935825, F1
Pathway figure: Accurate measurement of nicotinamide adenine dinucleotide (NAD+) with high-performance liquid chromatography
